# Neuronal acetylcholine receptor subunit alpha-7 (gene CHRNA7, UniProt P36544, HMDBP12048, locus 15q14)

Organism: Homo sapiens
General function: Involved in acetylcholine receptor activity
Specific function: After binding acetylcholine, the AChR responds by an extensive change in conformation that affects all subunits and leads to opening of an ion-conducting channel across the plasma membrane

## Associated metabolites
Ethanol (PMID 23641218, 19270242); alpha-Bungarotoxin